Relations of Homo sapiens CD300LF in PhosphoSitePlus, through Pathway Commons

CD300LF has its phosphorylation controlled by FYN [PMID 17202342, 32152116]; PRKCA [PMID 32152116].